A KEGG ortholog group

Reactions catalysed
  LL-2,6-Diaminoheptanedioate <=> meso-2,6-Diaminoheptanedioate (R02735)

Pathways
  Lysine biosynthesis (map00300)
  D-Amino acid metabolism (map00470)
  Metabolic pathways (map01100)
  Biosynthesis of secondary metabolites (map01110)
  Microbial metabolism in diverse environments (map01120)
  Biosynthesis of amino acids (map01230)

Modules
  Lysine biosynthesis, succinyl-DAP pathway, aspartate => lysine (M00016)
  Lysine biosynthesis, acetyl-DAP pathway, aspartate => lysine (M00525)
  Lysine biosynthesis, DAP aminotransferase pathway, aspartate => lysine (M00527)

Functional classification
  Enzymes > 5. Isomerases > 5.1  Racemases and epimerases > 5.1.1  Acting on amino acids and derivatives > 5.1.1.7  this ortholog

Name of this ortholog: diaminopimelate epimerase
KEGG ortholog K01778
Symbol: dapF
EC: 5.1.1.7

Genes in model organisms
  Arabidopsis thaliana (thale cress): AT3G53580
  Escherichia coli K-12 MG1655: dapF
  Bacillus subtilis subsp. subtilis 168: dapF
  Oryza sativa japonica (Japanese rice): DAPF
  Mycobacterium tuberculosis H37Rv: dapF
  Pseudomonas aeruginosa PAO1: dapF
  Synechocystis sp. PCC 6803: dapF

Cross-references
  COG: COG0253
  GO: 0008837

References
  Hudson AO et al. Biosynthesis of lysine in plants: evidence for a variant of the known bacterial pathways. Biochim Biophys Acta 1721:27-36 (2005) doi:10.1016/j.bbagen.2004.09.008
  Pillai B et al. Crystal structure of diaminopimelate epimerase from Arabidopsis thaliana, an amino acid racemase critical for L-lysine biosynthesis. J Mol Biol 385:580-94 (2009) doi:10.1016/j.jmb.2008.10.072
